Reaction: H2O + Glucuronyl-N-acetylglucosamine <-> Acetate + Glucuronyl-glucosamine (SABIO-RK)
MetaNetX Reaction: MNXR133871

Rattus norvegicus: [heparan sulfate]-glucosamine N-sulfotransferase (EC 2.8.2.8), Ndst1 (Q02353). Source: Functional Analysis of Conserved Cysteines in Heparan Sulfate N-Deacetylase-N-sulfotransferases (PMID 9890952).
  Glucuronyl-N-acetylglucosamine + H2O => Acetate + Glucuronyl-glucosamine; tissue liver; recombinant; pH 6.3, 37 °C; concentration(unknown compound) 0.0004 mg/ml, kcat 0.08 s^-1, Km(Glucuronyl-N-acetylglucosamine) 0.000144 M, Vmax 0.0006667 mol s^-1 g^-1, kcat/Km(Glucuronyl-N-acetylglucosamine) 1000 M^-1 s^-1
  H2O + Glucuronyl-N-acetylglucosamine => Acetate + Glucuronyl-glucosamine; tissue liver; Km(Glucuronyl-N-acetylglucosamine) 0.000164 M, concentration(Enzyme) 0.0004 mg/ml, kcat/Km(Glucuronyl-N-acetylglucosamine) 1000 M^-1 s^-1, Vmax 0.00105 mol s^-1 g^-1, kcat 0.1 s^-1
  H2O + Glucuronyl-N-acetylglucosamine => Glucuronyl-glucosamine + Acetate; tissue liver; Km(Glucuronyl-N-acetylglucosamine) 0.000282 M, Vmax 0.00165 mol s^-1 g^-1, kcat/Km(Glucuronyl-N-acetylglucosamine) 1000 M^-1 s^-1, concentration(Enzyme) 0.0004 mg/ml, kcat 0.2 s^-1
  H2O + Glucuronyl-N-acetylglucosamine => Acetate + Glucuronyl-glucosamine; tissue liver; Km(Glucuronyl-N-acetylglucosamine) 0.000242 M, kcat/Km(Glucuronyl-N-acetylglucosamine) 1000 M^-1 s^-1, concentration(Enzyme) 0.0004 mg/ml, kcat 0.3 s^-1, Vmax 0.001583 mol s^-1 g^-1
  H2O + Glucuronyl-N-acetylglucosamine => Acetate + Glucuronyl-glucosamine; tissue liver; concentration(Enzyme) 0.0004 mg/ml, kcat 0.05 s^-1, Km(Glucuronyl-N-acetylglucosamine) 4.8e-05 M, Vmax 0.0004333 mol s^-1 g^-1, kcat/Km(Glucuronyl-N-acetylglucosamine) 1000 M^-1 s^-1
  H2O + Glucuronyl-N-acetylglucosamine => Acetate + Glucuronyl-glucosamine; tissue liver; Vmax 0.0008167 mol s^-1 g^-1, kcat/Km(Glucuronyl-N-acetylglucosamine) 1000 M^-1 s^-1, kcat 0.1 s^-1, concentration(Enzyme) 0.0004 mg/ml, Km(Glucuronyl-N-acetylglucosamine) 0.000107 M
  Glucuronyl-N-acetylglucosamine + H2O => Glucuronyl-glucosamine + Acetate; tissue liver; kcat/Km(Glucuronyl-N-acetylglucosamine) 1000 M^-1 s^-1, concentration(Enzyme) 0.0004 mg/ml, Vmax 0.0009833 mol s^-1 g^-1, kcat 0.12 s^-1, Km(Glucuronyl-N-acetylglucosamine) 0.000174 M
  H2O + Glucuronyl-N-acetylglucosamine => Acetate + Glucuronyl-glucosamine; tissue liver; Km(Glucuronyl-N-acetylglucosamine) 0.000124 M, Vmax 0.0006333 mol s^-1 g^-1, kcat 0.08 s^-1, kcat/Km(Glucuronyl-N-acetylglucosamine) 1000 M^-1 s^-1, concentration(Enzyme) 0.0004 mg/ml
  Glucuronyl-N-acetylglucosamine + H2O => Glucuronyl-glucosamine + Acetate; tissue liver; Km(Glucuronyl-N-acetylglucosamine) 9.7e-05 M, concentration(Enzyme) 0.0004 mg/ml, Vmax 0.0001617 mol s^-1 g^-1, kcat/Km(Glucuronyl-N-acetylglucosamine) 200 M^-1 s^-1, kcat 0.02 s^-1
  H2O + Glucuronyl-N-acetylglucosamine => Acetate + Glucuronyl-glucosamine; tissue liver; kcat/Km(Glucuronyl-N-acetylglucosamine) 400 M^-1 s^-1, kcat 0.06 s^-1, concentration(Enzyme) 0.0004 mg/ml, Km(Glucuronyl-N-acetylglucosamine) 0.000147 M, Vmax 0.0004667 mol s^-1 g^-1
  H2O + Glucuronyl-N-acetylglucosamine => Glucuronyl-glucosamine + Acetate; tissue liver; Vmax 0 mol s^-1 g^-1, concentration(Enzyme) 0.0004 mg/ml, kcat 0.23 s^-1, kcat/Km(Glucuronyl-N-acetylglucosamine) 1000 M^-1 s^-1, Km(Glucuronyl-N-acetylglucosamine) 0.00018 M
  H2O + Glucuronyl-N-acetylglucosamine => Glucuronyl-glucosamine + Acetate; tissue liver; Vmax 0.001917 mol s^-1 g^-1, concentration(Enzyme) 0.0004 mg/ml